Fletcher factor deficiency
KEGG disease H01078
Also called: Prekallikrein deficiency (PKKD)
Category: Hematologic disease

Fletcher factor deficiency, also called Prekallikrein deficiency, is an autosomal recessive heterozygous disorder of coagulation that is caused by defects in KLKB1. Although the patients had no abnormal bleeding tendency, their blood showed much prolonged activated partial thromboplastin time and delayed thromboplastin generation but normal prothrombin time.

[Genes]
* KLKB1 (kallikrein B1)

[Pathways]
* Complement and coagulation cascades (hsa04610)

[Networks]
* Coagulation cascade (nt06514)

[Classification]
* Human diseases in ICD-11 classification > 03 Diseases of the blood or blood-forming organs > Coagulation defects, purpura or other haemorrhagic or related conditions > Coagulation defects > Congenital or constitutional haemorrhagic condition > 3B15  Inherited coagulation factor deficiency without bleeding tendency
* Pathway-based classification of diseases > Immune system > nt06514  Coagulation cascade

[Cross-references]
* ICD-11: 3B15
* OMIM: 612423

[References]
* Girolami A et al. Congenital prekallikrein deficiency. Expert Rev Hematol 3:685-95 (2010) doi:10.1586/ehm.10.69
* Ragni MV et al. Prekallikrein (Fletcher factor) deficiency in clinical disease states. Thromb Res 18:45-54 (1980) PMID:6902559
